transient receptor potential cation channel subfamily M member 2
KEGG ortholog K04977
Symbol: TRPM2
EC: 3.6.1.13

[Pathways]
  NOD-like receptor signaling pathway (map04621)
  Oxytocin signaling pathway (map04921)

[Functional classification]
  KEGG Orthology (KO) > Brite Hierarchies > Protein families: signaling and cellular processes > Ion channels
  Enzymes > 3. Hydrolases > 3.6  Acting on acid anhydrides > 3.6.1  In phosphorus-containing anhydrides > 3.6.1.13  ADP-ribose diphosphatase
  Ion channels > Voltage-gated cation channels > Transient receptor potential channel (TRP)

[Genes in model organisms]
  Homo sapiens (human): TRPM2
  Mus musculus (house mouse): Trpm2
  Rattus norvegicus (rat): Trpm2
  Danio rerio (zebrafish): trpm2

[Cross-references]
  GO: 0047631 0005262
  TC: 1.A.4.5.5

[References]
  Hara Y et al. LTRPC2 Ca2+-permeable channel activated by changes in redox status confers susceptibility to cell death. Mol Cell 9:163-73 (2002) PMID:11804595
  Nagamine K et al. Molecular cloning of a novel putative Ca2+ channel protein (TRPC7) highly expressed in brain. Genomics 54:124-31 (1998) PMID:9806837
